SynGO synapse annotation of Syt10
GO-CAM causal activity model. Organism: Mus musculus.
Rationale: Figure 4. Syt10 Is Essential for STFP-Induced LTP of G-M Synapses Figure 5. IGF1 Induces Rapid Postsynaptic Potentiation of G-M Synapses Requiring IGF1-R Signaling Figure 6. IGF1-R Signaling Is Required by STFP-Induced LTP of G-M Synapses Important: "Since the Syt10 KO ablates activity-dependent IGF1 secretion (Cao et al., 2011)...". Experimental description: "Adult mice (age between 3 to 5 months old) with or without prior viral injections were used "
Gene products: Syt10

Annotated activities:
1. activity of Syt10 [knockout, patch-clamp recording: PMID 28683263]
   part of: presynaptic dense core vesicle exocytosis (occurs in glutamatergic synapse (part of olfactory bulb)) [PMID 28683263]